Acylsugar biosynthetic pathway diversity in tomato species
Tip of the trichome: evolution of acylsugar metabolic diversity in Solanaceae. Pengxiang Fan, et al. Curr Opin Plant Biol. ;49:8-16. PMC6688940, F2

Acylsugar biosynthetic pathway diversity in tomato species. (a) The acylsugar biosynthetic pathways characterized from the cultivated tomato S. lycopersicum and wild relative S. pennellii. IPMS3, isopropylmalate synthase-like 3; ASAT, acylsucrose acyltransferase; ASFF1, acylsucrose fructofuranosidase 1. (b) Left, recruitment of the feedback insensitive and trichome gland cell expressed SlIPMS3 in cultivated tomato S. lycopersicum for biosynthesis of acylsugar isoC5-CoA acyl chain precursor. Right, the IPMS3 allele is further truncated at the C-terminus and inactivated in S. pennellii LA0716, diverting the acyl CoA precursor pathway to produce more isoC4-CoA derived acylsugars. (c) Examples of how small numbers of amino acid differences influence ASAT2 and ASAT3 enzyme acyl CoA donor and sugar core substrate preference and promiscuity. The tomato species from which the ASAT alleles are derived are labeled beneath the product(s). (d) Functional diversification of ASAT3 through gene duplication, neofunctionalization, and loss in the tomato clade.
